EC 2.8.2.2: alcohol sulfotransferase (BRENDA) (part 1 of 6)
KEGG pathways: Steroid hormone biosynthesis
MetaCyc pathways: dopamine degradation

Protein in Homo sapiens: human [Suzuki 2003, Hernandez 1992, Kong 1992, Comer 1993, Barker 1994, Falany 1995, Strott 1996, Kudlacek 1997, Li 1999, Narasaka 2000, Chang 2001, Faucher 2002, Miki 2002]; SULT2B1 (O00204) (human) [Meloche 2002, Lee 2003]; SULT2A1 (Q06520) (human; SULT2A1 (Q06520): human, SULT2A1, cDNA) [Nishiyama 2002]; studied in [Rehse 2002, Apak 2004, Fang 2005, Gulcan 2008, Harris 2007, Fang 2007, Reich 2007]; human; human, hDHEA-ST, ST2A3, SULT2A1, PDB code 1EFH [Sheng 2003]; recombinant enzyme expressed in Escherichia coli [Schneider 2004]; isoform SULT1A1; isoform SULT1A3 [Stanley 2005]; SULT2B1 (O00204) (isozymes SULT2B1a and SULT2B1b) [He 2006, Falany 2006]; SULT2B1 (O00204) (SULT1B1) [Meinl 2006]; SULT2B1 (O00204) [Fuda 2007, Allali-Hassani 2007, Yang 2013, Rizner 2016a, Feng 2017, Vickman 2019, Bi 2018]; isozymes SULT2B1a and SULT2B1b [Ji 2007]; SULT2A1 (Q06520) [Chen 2007, Lu 2008, Ekuase 2014, Ekuase 2016, Bansal 2016, Zhu 2019, Parker 2018, Bansal 2019]; SULT1B1 (O43704), SULT1A1 (P50225), SULT1A2 (P50226) [Zhang 2016]; SULT6B1 (Q6IMI4) (isoform SULT6B1) [Sun 2020]; SULT2B1 (O00204), SULT2A1 (Q06520) (SULT2B1 (O00204): isoform SULT2B1; SULT2A1 (Q06520): isoform SULT2A1) [Yip 2018]; SULT2B1 (O00204), SULT2A1 (Q06520) [Rizner 2016b]
Reaction and mechanism in Homo sapiens: 3'-phosphoadenylyl sulfate + an alcohol = adenosine 3',5'-bisphosphate + an alkyl sulfate (random bi-bi mechanism catalytic mechanism of SULTs, many family members have distinct, but overlapping substrate specificities, the enzymes have a sequential catalytic mechanism that is susceptible to substrate inhibition) [Allali-Hassani 2007]
Natural substrates and products in Homo sapiens: 3'-phosphoadenylylsulfate + dehydroepiandrosterone <=> adenosine 3',5'-bisphosphate + dehydroepiandrosterone 3-sulfate [Hernandez 1992, Strott 1996, Narasaka 2000, Chang 2001, Meloche 2002, Lee 2003]; 3'-phosphoadenylylsulfate + dehydroepiandrosterone <=> adenosine 3',5'-bisphosphate + dehydroepiandrosterone 3-sulfate (biosynthesis of proteoglycans) [Kong 1992]; 3'-phosphoadenylylsulfate + dehydroepiandrosterone <=> adenosine 3',5'-bisphosphate + dehydroepiandrosterone 3-sulfate (steroid and bile-acid metabolism) [Comer 1993]; 3'-phosphoadenylylsulfate + dehydroepiandrosterone <=> adenosine 3',5'-bisphosphate + dehydroepiandrosterone 3-sulfate (critical step in the provision of substrates for estrogen biosynthesis by the placenta during pregnancy, sulfation represents a major enzymatic reaction in the metabolism, excretion and homeostasis of steroid hormones and bile acids in addition to numerous other endogenous compounds and xenobiotics, regulating steroid hormone bioactivity) [Barker 1994, Falany 1995]; 3'-phosphoadenylylsulfate + dehydroepiandrosterone <=> adenosine 3',5'-bisphosphate + dehydroepiandrosterone 3-sulfate (biotransformation of xenobiotics and hormones through sulfate conjugation, important metabolic pathway) [Kudlacek 1997]; 3'-phosphoadenylylsulfate + dehydroepiandrosterone <=> adenosine 3',5'-bisphosphate + dehydroepiandrosterone 3-sulfate (sulfation is an important pathway in the metabolism of thyroid hormones, sulfated iodothyronines are elevated in nonthyroidal illnesses and in the normal fetal circulation) [Li 1999]; 3'-phosphoadenylylsulfate + dehydroepiandrosterone <=> adenosine 3',5'-bisphosphate + dehydroepiandrosterone 3-sulfate (catalyzes sulfonation of exogenous products like drugs and xenobiotics as well as endogenous compounds such as steroids and bile acids by transferring a sulfonate moiety from the cofactor 3'-phosphoadenosine-5'-phosphosulfate to a hydroxyl group of the substrate, this leads to detoxification or elimination because sulfation increases the hydrophilicity of chemical compounds and therefore their excretion, hEST1 also involved in the production of stable precursors for local steroid biosynthesis or in activation of promutagenic estrogen metabolites into carcinogens) [Faucher 2002]; regulation of human hepatic hydroxysteroid sulfotransferase gene expression by the peroxisome proliferator-activated receptor alpha transcription factor [Fang 2005]; 3'-phosphoadenylyl sulfate + dehydroepiandrosterone -> adenosine 3',5'-bisphosphate + dehydroepiandrosterone 3-sulfate [He 2006, Gulcan 2008, Harris 2007, Lu 2008, Zhu 2019, Parker 2018, Bansal 2019]
Natural substrates and products in Homo sapiens: 3'-phosphoadenylyl sulfate + aristolochic acid -> adenosine 3',5'-bisphosphate + ? (herbal preparations containing Aristolochia species lead to progressive nephropathy and urothelial cancer in humans, metabolic activation of aristolichic acid, mutagenic effect, overview) [Meinl 2006]; 3'-phosphoadenylyl sulfate + 7-oxocholesterol -> adenosine 3',5'-bisphosphate + 7-oxocholesterol 3-sulfate (SULT2B1b, SULT2B1a, and SULT2A1) [Fuda 2007]; 3'-phosphoadenylyl sulfate + cholesterol -> adenosine 3',5'-bisphosphate + cholesterol 3-sulfate (SULT2B1b, SULT2B1a, and SULT2A1) [Fuda 2007]; 3'-phosphoadenylyl sulfate + dehydroepiandrosterone -> adenosine 3',5'-bisphosphate + dehydroepiandrosterone 3-sulfate (SULT2A1, low activity with SULT2B1b and SULT2B1a) [Fuda 2007]; 3'-phosphoadenylyl sulfate + dehydroepiandrosterone -> adenosine 3',5'-bisphosphate + dehydroepiandrosterone sulfate [Falany 2006, Rizner 2016a]; SULT2B1 isoforms show selectivity for the sulfation of 3beta-hydroxysteroids including dehydroepiandrosterone and pregnenolone, and demonstrate little activity with 3alpha-hydroxysteroids and estrogens, SULT2B1a possesses a higher pregnenolone sulfation activity than SULT2B1b whereas SULT2B1b has a higher cholesterol sulfation activity, SULT2B1b is also capable of conjugating several drugs and xenobiotics including genistein, tibolone, and raloxifene [Falany 2006]; SULTs play a role in the metabolism of regulatory hormones, drugs, and carcinogens, they catalyze the sulfonation of simple phenols, estradiol, and thyroid hormones, as well as environmental xenobiotics and drugs, overview [Allali-Hassani 2007]; 3'-phosphoadenylyl sulfate + dehydroepiandrosterone -> adenosine 3',5'-bisphosphate + dehydroepiandrosterone 3-sulfate (the sulfation, catalyzed by SULT, is important in the regulation of biological activities of hormones and neurotransmitters, the metabolism of drugs, and the detoxification of xenobiotic toxicants. Sulfation also leads to the bioactivation of procarcinogens. Human SULT2A1 is a major sulfotransferase catalyzing the sulfation of hydroxysteroids and xenobiotic alcohols, mechanisms controlling the regulation of hSULT2A1, overview) [Chen 2007]; 3'-phosphoadenylyl sulfate + androsterone -> adenosine 3',5'-bisphosphate + androsterone 3-sulfate [Lu 2008, Zhu 2019]; EST is an enzyme that seems to play an important role in the growth of hormone-dependent tumors of the breast, prostate, and endometrium, EST expression is downregulated in endometrial stromal sarcomas, ESS. If the enzyme EST is missing in ESS, it is possible that the intratumoral levels of bio-active estrogen are high, and ESS tumor growth and progression are to be expected, overview [Reich 2007]
Natural substrates and products in Homo sapiens: 3'-phosphoadenylyl sulfate + 17alpha-hydroxypregnenolone -> adenosine 3',5'-bisphosphate + 17alpha-hydroxypregnenolone sulfate [Rizner 2016a]; 3'-phosphoadenylyl sulfate + pregnenolone -> adenosine 3',5'-bisphosphate + pregnenolone sulfate [Rizner 2016a]; SULT2A1 catalyzes the sulfation of hydroxysteroids such as dehydroepiandrosterone and various alcohol-containing androgens [Parker 2018]; 3'-phosphoadenylyl sulfate + dehydroepiandrosterone -> adenosine 3',5'-bisphosphate + dehydroepiandrosterone 3-O-sulfate [Rizner 2016b]; 3'-phosphoadenylyl sulfate + cholesterol -> adenosine 3',5'-bisphosphate + cholesterol 3-sulfate [Feng 2017, Vickman 2019, Bi 2018]; 3'-phosphoadenylyl sulfate + glycolithocholic acid -> adenosine 3',5'-bisphosphate + glycolithocholate 3-sulfate [Bansal 2019]; 3'-phosphoadenylyl sulfate + lithocholic acid -> adenosine 3',5'-bisphosphate + lithocholate 3-sulfate [Bansal 2019]; 3'-phosphoadenylyl sulfate + taurolithocholic acid -> adenosine 3',5'-bisphosphate + taurolithocholate 3-sulfate [Bansal 2019]
Substrates and products in Homo sapiens: 3'-phosphoadenylylsulfate + beta-estradiol <=> adenosine 3',5'-bisphosphate + beta-estradiol 3-O-sulfate [Hernandez 1992, Falany 1995]; 3'-phosphoadenylylsulfate + dehydroepiandrosterone <=> adenosine 3',5'-bisphosphate + dehydroepiandrosterone 3-sulfate [Kong 1992, Comer 1993, Barker 1994, Falany 1995, Kudlacek 1997, Li 1999, Faucher 2002]; 3'-phosphoadenylylsulfate + 1'-hydroxysafrole -> adenosine 3',5'-bisphosphate + ? (isoenzyme DHEA-ST, sulfation and bioactivation to a lesser extent) [Falany 1995]; 3'-phosphoadenylylsulfate + 1-hydroxymethylpyrene -> adenosine 3',5'-bisphosphate + ? (isoenzyme DHEA-ST, sulfation and bioactivation) [Falany 1995]; 3'-phosphoadenylylsulfate + 17-beta-estradiol <=> adenosine 3',5'-bisphosphate + 17-beta-estradiol 3-sulfate [Falany 1995]; 3'-phosphoadenylylsulfate + 17alpha-ethinylestradiol <=> adenosine 3',5'-bisphosphate + 17alpha-ethinylestradiol sulfate [Falany 1995]; 3'-phosphoadenylylsulfate + 6-hydroxymethylbenzo[a]pyrene -> adenosine 3',5'-bisphosphate + ? (isoenzyme DHEA-ST, sulfation and bioactivation) [Falany 1995]; 3'-phosphoadenylylsulfate + alpha-hydroxytamoxifen -> adenosine 3',5'-bisphosphate + ? (isoenzyme DHEA-ST, sulfation and bioactivation to a lesser extent) [Falany 1995]; 3'-phosphoadenylylsulfate + androstenediol <=> adenosine 3',5'-bisphosphate + androstenediol sulfate [Falany 1995]; 3'-phosphoadenylylsulfate + androsterone <=> adenosine 3',5'-bisphosphate + 5alpha-androstan-17-one 3-sulfate [Falany 1995]; 3'-phosphoadenylylsulfate + cholesterol <=> adenosine 3',5'-bisphosphate + cholesterol sulfate [Falany 1995, Lee 2003]; 3'-phosphoadenylylsulfate + estrone <=> adenosine 3',5'-bisphosphate + estrone sulfate [Falany 1995]; 3'-phosphoadenylylsulfate + hycanthone -> adenosine 3',5'-bisphosphate + ? (isoenzyme DHEA-ST, sulfation and bioactivation) [Falany 1995]; 3'-phosphoadenylylsulfate + N-hydroxy-2-acetylaminofluorene -> adenosine 3',5'-bisphosphate + ? (isoenzyme DHEA-ST, sulfation and bioactivation to a lesser extent) [Falany 1995]; 3'-phosphoadenylylsulfate + testosterone <=> adenosine 3',5'-bisphosphate + testosterone 3-sulfate (17-hydroxyl of testosterone) [Falany 1995]; cortisol, corticosterone, betamathasone and dexamethasone are no substrates [Falany 1995]; isoform DHEA-ST, sulfate conjugation involved in bioactivation of compounds to reactive electrophilic forms, the hydroxymethyl group is sulfated and undergoes subsequent sponaneous rearrangement to release the sulfate moiety and generate an electrophilic benzylic carbocation that can react with cellular nucleophiles such as DNA, RNA, and protein [Falany 1995]
Substrates and products in Homo sapiens: estrone and phenolic steroids are no substrates [Strott 1996]; 3'-phosphoadenylylsulfate + minoxidil -> adenosine 3',5'-bisphosphate + ? (antihypertensive agent and hair growth stimulator, activation by sulfation) [Kudlacek 1997]; 3'-phosphoadenylylsulfate + 3,3'-diiodothyronine -> adenosine 3',5'-bisphosphate + ? (sulfation inactivates the substrate by addition of a sulfuryl moiety to the 4'-hydroxyl group) [Li 1999]; 3'-phosphoadenylylsulfate + 3,5-diiodothyronine -> adenosine 3',5'-bisphosphate + ? (sulfation inactivates the substrate by addition of a sulfuryl moiety to the 4'-hydroxyl group) [Li 1999]; 3'-phosphoadenylylsulfate + diiodothyronine -> adenosine 3',5'-bisphosphate + ? (sulfation inactivates the substrate by addition of a sulfuryl moiety to the 4'-hydroxyl group) [Li 1999]; 3'-phosphoadenylylsulfate + tetraiodothyronine -> adenosine 3',5'-bisphosphate + ? (sulfation inactivates the substrate by addition of a sulfuryl moiety to the 4'-hydroxyl group) [Li 1999]; 3'-phosphoadenylylsulfate + triiodothyronine -> adenosine 3',5'-bisphosphate + ? (sulfation inactivates the substrate by addition of a sulfuryl moiety to the 4'-hydroxyl group) [Li 1999]; hepatic clearance and metabolism of sex steroids [Narasaka 2000]; 3'-phosphoadenylylsulfate + 2-hydroxy-catecholestrogen <=> adenosine 3',5'-bisphosphate + ? (best substrate for this enzyme, also catalyzes the transformation of 4-hydroxy-estrogens and 16-hydroxy-estrogens, but with a lower affinity) [Faucher 2002]; 3'-phosphoadenylylsulfate + budesonide-22R <=> adenosine 3',5'-bisphosphate + budesonide-22R,11 sulfate + budesonide-22R,21 sulfate (synthetic glucocorticosteroid, used in treatment of asthma and allergic reactions, rhinitis, and inflammatory bowel disease) [Meloche 2002]; 3'-phosphoadenylylsulfate + budesonide-22S <=> adenosine 3',5'-bisphosphate + budesonide-22S,11 sulfate + budesonide-22S,21 sulfate (synthetic glucocorticosteroid, used in treatment of asthma and allergic reactions, rhinitis, and inflammatory bowel disease) [Meloche 2002]; 3'-phosphoadenylylsulfate + 4,4'-isopropylidenediphenol -> adenosine 3',5'-bisphosphate + ? [Nishiyama 2002]; 3'-phosphoadenylylsulfate + 4-(1,1,3,3-tetramethylbutyl)phenol -> adenosine 3',5'-bisphosphate + 4-(1,1,3,3-tetramethylbutyl)phenyl sulfate [Nishiyama 2002]; 3'-phosphoadenylylsulfate + 4-n-nonylphenol -> adenosine 3',5'-bisphosphate + 4-n-nonylphenyl sulfate [Nishiyama 2002]; 3'-phosphoadenylylsulfate + daidzein -> adenosine 3',5'-bisphosphate + ? [Nishiyama 2002]
Substrates and products in Homo sapiens: 3'-phosphoadenylylsulfate + genistein -> adenosine 3',5'-bisphosphate + ? [Nishiyama 2002]; 3'-phosphoadenylylsulfate + R-(+)-1-naphthyl-1-ethanol -> adenosine 3',5'-bisphosphate + ? (S-(-)-enantiomer is not a substrate for the enzyme) [Sheng 2003]; 3'-phosphoadenylylsulfate + R-(+)-2-naphthyl-1-ethanol -> adenosine 3',5'-bisphosphate + ? (both enantiomers are substrates for the enzyme) [Sheng 2003]; 3'-phosphoadenylylsulfate + S-(-)-2-naphthyl-1-ethanol -> adenosine 3',5'-bisphosphate + ? (both enantiomers are substrates for the enzyme) [Sheng 2003]; 3'-phosphoadenylylsulfate + ethanol -> adenosine 3',5'-bisphosphate + ethyl sulfate (high activity with SULT1A2, SULT1B1, SULT2A1 and SULT1A3. SULT1A3 might be the predominant form for the sulphonation of ethanol) [Schneider 2004]; 3'-phosphoadenylylsulfate + alpha-hydroxytamoxifen -> adenosine 3',5'-bisphosphate + sulfuric acid mono-[(E)-4-[4-(2-dimethylaminoethoxy)-phenyl]-3,4-diphenylbut-3-enyl] ester (all enantiomers are substrates: E-(+)-alpha-hydroxytamoxifen, E-(-)-alpha-hydroxytamoxifen, Z-(+)-alpha-hydroxytamoxifen and Z-(-)-alpha-hydroxytamoxifen. The ratio of turnover-number to KM-value is higher with the Z enantiomers than with the E enantiomers) [Apak 2004]; 3'-phosphoadenylylsulfate + E-(+)-alpha-hydroxytamoxifen -> adenosine 3',5'-bisphosphate + sulfuric acid mono-[(E)-4-[4-(2-dimethylaminoethoxy)-phenyl]-3,4-diphenylbut-3-enyl] ester [Apak 2004]; 3'-phosphoadenylylsulfate + E-(-)-alpha-hydroxytamoxifen -> adenosine 3',5'-bisphosphate + sulfuric acid mono-[(E)-4-[4-(2-dimethylaminoethoxy)-phenyl]-3,4-diphenylbut-3-enyl] ester [Apak 2004]; 3'-phosphoadenylylsulfate + Z-(+)-alpha-hydroxytamoxifen -> adenosine 3',5'-bisphosphate + sulfuric acid mono-[(Z)-4-[4-(2-dimethylaminoethoxy)-phenyl]-3,4-diphenylbut-3-enyl] ester [Apak 2004]; 3'-phosphoadenylylsulfate + Z-(-)-alpha-hydroxytamoxifen -> adenosine 3',5'-bisphosphate + sulfuric acid mono-[(Z)-4-[4-(2-dimethylaminoethoxy)-phenyl]-3,4-diphenylbut-3-enyl] ester [Apak 2004]; 3'-phosphoadenylylsulfate + 4-nitrophenol -> adenosine 3',5'-bisphosphate + ? (isoform SULT1A1) [Stanley 2005]; 3'-phosphoadenylylsulfate + dopamine -> adenosine 3',5'-bisphosphate + ? (isoform SULT1A3) [Stanley 2005]; SULT2B1b is selective for the sulfation of 3beta-hydroxysteroids, such as DHEA, pregnenolone, androstenediol, and 5alpha-androstane-3beta,17beta-diol, no sulfation is detectable with 3alpha-hydroxysteroids or estrogens as substrates [He 2006]
Substrates and products in Homo sapiens: 3'-phosphoadenylyl sulfate + aristolochic acid -> adenosine 3',5'-bisphosphate + ? (in renal target tissue, substrate of SULT1B1) [Meinl 2006]; 3'-phosphoadenylyl sulfate + 5alpha,6alpha-epoxycholesterol -> adenosine 3',5'-bisphosphate + 5alpha,6alpha-epoxycholesteryl sulfate [Fuda 2007]; 3'-phosphoadenylyl sulfate + 5beta,6beta-epoxycholesterol -> adenosine 3',5'-bisphosphate + 5beta,6beta-epoxycholesteryl sulfate [Fuda 2007]; 3'-phosphoadenylyl sulfate + 7-oxo-cholesterol -> adenosine 3',5'-bisphosphate + 7-oxo-cholesteryl 3-sulfate [Fuda 2007]; 3'-phosphoadenylyl sulfate + 7alpha-hydroxycholesterol -> adenosine 3',5'-bisphosphate + ? [Fuda 2007]; 3'-phosphoadenylyl sulfate + 7alpha-hydroxycholesterol -> adenosine 3',5'-bisphosphate + 7alpha-hydroxycholesterol 3-sulfate (SULT2B1b, the 7alpha derivative is highly preferred) [Fuda 2007]; 3'-phosphoadenylyl sulfate + 7beta-hydroxycholesterol -> adenosine 3',5'-bisphosphate + ? [Fuda 2007]; 3'-phosphoadenylyl sulfate + 7beta-hydroxycholesterol -> adenosine 3',5'-bisphosphate + 7beta-hydroxycholesterol 3-sulfate (SULT2B1b, the 7alpha derivative is highly preferred) [Fuda 2007]; 3'-phosphoadenylyl sulfate + cholesterol -> adenosine 3',5'-bisphosphate + cholesteryl 3-sulfate [Fuda 2007, Falany 2006]; 3'-phosphoadenylyl sulfate + cholesterol 7alpha-hydroperoxide -> adenosine 3',5'-bisphosphate + ? (SULT2B1b) [Fuda 2007]; 3'-phosphoadenylyl sulfate + dehydroepiandrosterone -> adenosine 3',5'-bisphosphate + dehydroepiandrosterone 3-sulfate [Fuda 2007, Ji 2007]; SULT2B1b sulfates oxosterols, overview [Fuda 2007]; 3'-phosphoadenylyl sulfate + cholesterol -> adenosine 3',5'-bisphosphate + cholesterol 3-sulfate [Ji 2007, Bi 2018]; 3'-phosphoadenylyl sulfate + cholesterol -> adenosine 3',5'-bisphosphate + cholesterol 3-sulfate (preferred substrate of SULT2B1b) [Ji 2007]; 3'-phosphoadenylyl sulfate + dehydroepiandrosterone -> adenosine 3',5'-bisphosphate + dehydroepiandrosterone 3-sulfate (preferred substrate of SULT2B1b) [Ji 2007]; 3'-phosphoadenylyl sulfate + pregnenolone -> adenosine 3',5'-bisphosphate + pregnenolone 3-sulfate [Ji 2007, Falany 2006]; 3'-phosphoadenylyl sulfate + pregnenolone -> adenosine 3',5'-bisphosphate + pregnenolone 3-sulfate (preferred substrate of SULT2B1a) [Ji 2007]; SULT2B1b catalyzes the sulfonation of 3beta-hydroxysteroid hormones and cholesterol, whereas SULT2B1a preferentially catalyzes pregnenolone sulfonation [Ji 2007]; 3'-phosphoadenylyl sulfate + genistein -> adenosine 3',5'-bisphosphate + ? [Falany 2006]
Substrates and products in Homo sapiens: 3'-phosphoadenylyl sulfate + raloxifene -> adenosine 3',5'-bisphosphate + ? [Falany 2006]; 3'-phosphoadenylyl sulfate + tibolone -> adenosine 3',5'-bisphosphate + ? [Falany 2006]; 3'-phosphoadenylyl sulfate + 1-naphthol -> adenosine 3',5'-bisphosphate + 1-naphthyl sulfate (SULT1B1) [Allali-Hassani 2007]; role for 3'-phosphoadenylyl sulfate in priming the conformation of substrate binding loops, overview, substrate specificity and binding structure of SULT1B1, overview [Allali-Hassani 2007]; 3'-phosphoadenylyl sulfate + dehydroepiandrosterone -> adenosine 3',5'-bisphosphate + dehydroepiandrosterone 3-sulfate (i.e. PAPS and DHEA) [Chen 2007, Harris 2007]; pentachlorophenols, tetrachlorophenols, and trichlorophenols are substrates of isozyme SULT2A1, while mono- and dichlorophenol are poor substrates, cf. EC 2.8.2.15 [Gulcan 2008]; 3'-phosphoadenylylsulfate + cholesterol -> adenosine 3',5'-bisphosphate + cholesterol sulfate [Yang 2013]; 3'-phosphoadenylylsulfate + dehydroepiandrosterone -> adenosine 3',5'-bisphosphate + dehydroepiandrosterone 3-sulfate [Ekuase 2014, Bansal 2016]; 3'-phosphoadenylylsulfate + 2'-fluoro-4-hydroxy-3,5-dichlorobiphenyl -> adenosine 3',5'-bisphosphate + 2'-fluoro-4-hydroxy-3,5-dichlorobiphenyl sulfate [Ekuase 2016]; 3'-phosphoadenylylsulfate + 2-fluoro-4-hydroxy-3,5-dichlorobiphenyl -> adenosine 3',5'-bisphosphate + 2-fluoro-4-hydroxy-3,5-dichlorobiphenyl sulfate [Ekuase 2016]; 3'-phosphoadenylylsulfate + 3'-fluoro-4-hydroxy-3,5-dichlorobiphenyl -> adenosine 3',5'-bisphosphate + 3'-fluoro-4-hydroxy-3,5-dichlorobiphenyl sulfate [Ekuase 2016]; 3'-phosphoadenylylsulfate + 4'-fluoro-4-hydroxy-3,5-dichlorobiphenyl -> adenosine 3',5'-bisphosphate + 4'-fluoro-4-hydroxy-3,5-dichlorobiphenyl sulfate [Ekuase 2016]; 3'-phosphoadenylylsulfate + 4-hydroxy-3,5-dichlorobiphenyl -> adenosine 3',5'-bisphosphate + 4-hydroxy-3,5-dichlorobiphenyl sulfate [Ekuase 2016]; 3'-phosphoadenylylsulfate + benzyl alcohol -> adenosine 3',5'-bisphosphate + benzyl sulfate [Zhang 2016]; 3'-phosphoadenylylsulfate + cortisol -> adenosine 3',5'-bisphosphate + cortisol sulfate [Bansal 2016]; 3'-phosphoadenylyl sulfate + lithocholic acid -> adenosine 3',5'-bisphosphate + lithocholate 3-sulfate (substrate complex structure analysis) [Zhu 2019]; 3'-phosphoadenylyl sulfate + raloxifene -> adenosine 3',5'-bisphosphate + ? (substrate complex structure analysis) [Zhu 2019]; cytosolic sulfotransferases (SULTs) can catalyze the sulfonation of small molecules by transferring a sulfonate group from the unique cofactor 3'-phosphoadenosine 5'-phosphosulfate (PAPS) to the substrates [Zhu 2019]
Substrates and products in Homo sapiens: 3'-phosphoadenylyl sulfate + 6-hydroxy-4-methylbenzo[d]thiazole-2-carbonitrile -> adenosine 3',5'-bisphosphate + ? (i.e. proluciferin substrate UGT-Glo substrate A, GSA) [Sun 2020]; 3'-phosphoadenylyl sulfate + dehydroepiandrosterone -> adenosine 3',5'-bisphosphate + ? [Yip 2018]; isozymes SULT2B1a and SULT2B1b catalyze sulfonation of 3beta-hydroxysteroids, pregnenolone, 17alpha-hydroxypregnenolone and DHEA [Rizner 2016b]; SULT2A1 has broad substrate specificity, it can catalyze sulfonation of many hydroxysteroids, including DHEA, epiandrosterone, androsterone, testosterone, E2, cholesterol, various bile acids, pregnenolone, 17-ethinyl-E2 and cortisol [Rizner 2016b]; 3'-phosphoadenylyl sulfate + (S)-dehydroepiandrosterone -> adenosine 3',5'-bisphosphate + (S)-dehydroepiandrosterone 3-sulfate [Bansal 2019]
Metals and ions in Homo sapiens: Mg2+ [He 2006, Fuda 2007, Ji 2007, Harris 2007]; Mg2+ (2.5 mM is the optimum concentration) [Bansal 2016]
Activators (+) in Homo sapiens: NaCl (leads to a greater activation of the cDNA-expressed DHEA ST when assayed with dehydroepiandrosterone) [Kudlacek 1997]; methotrexate and 6-(4-chlorophenyl)imidazo [2,1-b][1,3] thiazole-5-carbaldehyde O-(3,4-dichlorobenzyl)oxime induction of hSULT2A1 through interacting with androstane receptor and retinoid X receptor alpha mediated by the IR2 element, mechanism, overview [Chen 2007]; rifampicin induces SULT2A1 expression about 12fold in a manner dependent on 5'-flanking regions containing rifampicin-responsive information as a hepatocyte nuclear factor 4, HNF4, binding site. Upregulation of SULT2A1 does not occur in cells, that do not contain the binding site. Binding of HNF4 to the HNF4-54 region of the endogenous SULT2A1 gene leads to increased SULT2A1 mRNA production and enzyme activity, overview [Fang 2007]

References:
[Suzuki 2003] Suzuki, T.; Nakata, T.; Miki, Y.; Kaneko, C.; Moriya, T.; Ishida, T.; Akinaga, S.; Hirakawa, H.; Kimura, M.; Sasano, H. Estrogen sulfotransferase and steroid sulfatase in human breast carcinoma (2003), Cancer Res., 63, 2762-2770.
[Hernandez 1992] Hernandez, J.S.; Watson, R.W.G.; Wood, T.C.; Weinshilboum, R.M. Sulfation of estrone and 17beta-estradiol in human liver. Catalysis by thermostable phenol sulfotransferase and by dehydroepiandrosterone sulfotransferase (1992), Drug Metab. Dispos., 20, 413-422.
[Kong 1992] Kong, A.N.T.; Yang, L.; Ma, M.; Tao, D.; Bjornsson, T.D. Molecular cloning of the alcohol/hydroxysteroid form (hSTa) of sulfotransferase from human liver (1992), Biochem. Biophys. Res. Commun., 187, 448-454.
[Comer 1993] Comer, K.A.; Falany, J.L.; Falany, C.N. Cloning and expression of human liver dehydroepiandrosterone sulphotransferase (1993), Biochem. J., 289, 233-240.
[Barker 1994] Barker, E.V.; Hume, R.; Hallas, A.; Coughtrie, W.H. Dehydroepiandrosterone sulfotransferase in the developing human fetus: quantitative biochemical and immunological characterization of the hepatic, renal, and adrenal enzymes (1994), Endocrinology, 134, 982-989.
[Falany 1995] Falany, C.N.; Comer, K.A.; Dooley, T.P.; Glatt, H. Human dehydroepiandrosterone sulfotransferase. Purification, molecular cloning, and characterization (1995), Ann. N. Y. Acad. Sci., 774, 59-72.
[Strott 1996] Strott, C.A. Steroid sulfotransferases (1996), Endocr. Rev., 17, 670-697.
[Kudlacek 1997] Kudlacek, P.E.; Clemens, D.L.; Halgard, C.M.; Anderson, R.J. Characterization of recombinant human liver dehydroepiandrosterone sulfotransferase with minoxidil as the substrate (1997), Biochem. Pharmacol., 53, 215-221.
[Li 1999] Li, X.; Anderson, R.J. Sulfation of iodothyronines by recombinant human liver steroid sulfotransferases (1999), Biochem. Biophys. Res. Commun., 263, 632-639.
[Narasaka 2000] Narasaka, T.; Moriya, T.; Endoh, M.; Suzuki, T.; Shizawa, S.; Mizokami, Y.; Matsuoka, T.; Sasano, H. 17Beta-hydroxysteroid dehydrogenase type 2 and dehydroepiandrosterone sulfotransferase in the human liver (2000), Endocr. J., 47, 697-705.
[Chang 2001] Chang, H.J.; Zhou, M.; Lin, S.X. Human dehydroepiandrosterone sulfotransferase: purification and characterization of a recombinant protein (2001), J. Steroid Biochem. Mol. Biol., 77, 159-165.
[Faucher 2002] Faucher, F.; Lacoste, L.; Luu-The, V. Human type 1 estrogen sulfotransferase: catecholestrogen metabolism and potential involvement in cancer promotion (2002), Ann. N. Y. Acad. Sci., 963, 221-228.
[Meloche 2002] Meloche, C.A.; Sharma, V.; Swedmark, S.; Andersson, P.; Falany, C.N. Sulfation of budesonide by human cytosolic sulfotransferase, dehydroepiandrosterone-sulfotransferase (DHEA-ST) (2002), Drug Metab. Dispos., 30, 582-585.
[Miki 2002] Miki, Y.; Nakata, T.; Suzuki, T.; Darnel, A.D.; Moriya, T.; Kaneko, C.; Hidaka, K.; Shiotsu, Y.; Kusaka, H.; Sasano, H. Systemic distribution of steroid sulfatase and estrogen sulfotransferase in human adult and fetal tissues (2002), J. Clin. Endocrinol. Metab., 87, 5760-5768.
[Nishiyama 2002] Nishiyama, T.; Ogura, K.; Nakano, H.; Kaku, T.; Takahashi, E.; Ohkubo, Y.; Sekine, K.; Hiratsuka, A.; Kadota, S.; Watabe, T. Sulfation of environmental estrogens by cytosolic human sulfotransferases (2002), Drug Metab. Pharmacokinet., 17, 221-228.
[Rehse 2002] Rehse, P.H.; Zhou, M.; Lin, S.X. Crystal structure of human dehydroepiandrosterone sulphotransferase in complex with substrate (2002), Biochem. J., 364, 165-171.
[Lee 2003] Lee, K.A.; Fuda, H.; Lee, Y.C.; Negishi, M.; Strott, C.A.; Pedersen, L.C. Crystal structure of human cholesterol sulfotransferase (SULT2B1b) in the presence of pregnenolone and 3'-phosphoadenosine 5'-phosphate. Rationale for specificity differences between prototypical SULT2A1 and the SULT2BG1 isoforms (2003), J. Biol. Chem., 278, 44593-44599.
[Sheng 2003] Sheng, J.J.; Duffel, M.W. Enantioselectivity of human hydroxysteroid sulfotransferase ST2A3 with naphthyl-1-ethanols (2003), Drug Metab. Dispos., 31, 697-700.
[Schneider 2004] Schneider, H.; Glatt, H. Sulpho-conjugation of ethanol in humans in vivo and by individual sulphotransferase forms in vitro (2004), Biochem. J., 383, 543-549.
[Apak 2004] Apak, T.I.; Duffel, M.W. Interactions of the stereoisomers of alpha-hydroxytamoxifen with human hydroxysteroid sulfotransferase SULT2A1 and rat hydroxysteroid sulfotransferase STa (2004), Drug Metab. Dispos., 32, 1501-1508.
[Stanley 2005] Stanley, E.L.; Hume, R.; Coughtrie, M.W.H. Expression profiling of human fetal cytosolic sulfotransferases involved in steroid and thyroid hormone metabolism and in detoxification (2005), Mol. Cell. Endocrinol., 240, 32-42.
[Fang 2005] Fang, H.L.; Strom, S.C.; Cai, H.; Falany, C.N.; Kocarek, T.A.; Runge-Morris, M. Regulation of human hepatic hydroxysteroid sulfotransferase gene expression by the peroxisome proliferator-activated receptor alpha transcription factor (2005), Mol. Pharmacol., 67, 1257-1267.
[He 2006] He, D.; Falany, C.N. Characterization of proline-serine-rich carboxyl terminus in human sulfotransferase 2B1b: immunogenicity, subcellular localization, kinetic properties, and phosphorylation (2006), Drug Metab. Dispos., 34, 1749-1755.
[Meinl 2006] Meinl, W.; Pabel, U.; Osterloh-Quiroz, M.; Hengstler, J.G.; Glatt, H. Human sulphotransferases are involved in the activation of aristolochic acids and are expressed in renal target tissue (2006), Int. J. Cancer, 118, 1090-1097.
[Fuda 2007] Fuda, H.; Javitt, N.B.; Mitamura, K.; Ikegawa, S.; Strott, C.A. Oxysterols are substrates for cholesterol sulfotransferase (2007), J. Lipid Res., 48, 1343-1352.
[Ji 2007] Ji, Y.; Moon, I.; Zlatkovic, J.; Salavaggione, O.E.; Thomae, B.A.; Eckloff, B.W.; Wieben, E.D.; Schaid, D.J.; Weinshilboum, R.M. Human hydroxysteroid sulfotransferase SULT2B1 pharmacogenomics: gene sequence variation and functional genomics (2007), J. Pharmacol. Exp. Ther., 322, 529-540.
[Falany 2006] Falany, C.N.; He, D.; Dumas, N.; Frost, A.R.; Falany, J.L. Human cytosolic sulfotransferase 2B1: isoform expression, tissue specificity and subcellular localization (2006), J. Steroid Biochem. Mol. Biol., 102, 214-221.
[Allali-Hassani 2007] Allali-Hassani, A.; Pan, P.W.; Dombrovski, L.; Najmanovich, R.; Tempel, W.; Dong, A.; Loppnau, P.; Martin, F.; Thonton, J.; Edwards, A.M.; Bochkarev, A.; Plotnikov, A.N.; Vedadi, M.; Arrowsmith, C.H. Structural and chemical profiling of the human cytosolic sulfotransferases (2007), PLoS Biol., 5, 1063-1078.
[Chen 2007] Chen, X.; Zhang, J.; Baker, S.M.; Chen, G. Human constitutive androstane receptor mediated methotrexate induction of human dehydroepiandrosterone sulfotransferase (hSULT2A1) (2007), Toxicology, 231, 224-233.
[Gulcan 2008] Gulcan, H.O.; Liu, Y.; Duffel, M.W. Pentachlorophenol and other chlorinated phenols are substrates for human hydroxysteroid sulfotransferase hSULT2A1 (2008), Chem. Res. Toxicol., 21, 1503-1508.
[Harris 2007] Harris, R.; Turan, N.; Kirk, C.; Ramsden, D.; Waring, R. Effects of endocrine disruptors on dehydroepiandrosterone sulfotransferase and enzymes involved in PAPS synthesis: genomic and nongenomic pathways (2007), Environ. Health Perspect., 115 Suppl 1, 51-54.
[Fang 2007] Fang, H.L.; Strom, S.C.; Ellis, E.; Duanmu, Z.; Fu, J.; Duniec-Dmuchowski, Z.; Falany, C.N.; Falany, J.L.; Kocarek, T.A.; Runge-Morris, M. Positive and negative regulation of human hepatic hydroxysteroid sulfotransferase (SULT2A1) gene transcription by rifampicin: roles of hepatocyte nuclear factor 4alpha and pregnane X receptor (2007), J. Pharmacol. Exp. Ther., 323, 586-598.
[Lu 2008] Lu, L.Y.; Hsieh, Y.C.; Liu, M.Y.; Lin, Y.H.; Chen, C.J.; Yang, Y.S. Identification and characterization of two amino acids critical for the substrate inhibition of human dehydroepiandrosterone sulfotransferase (SULT2A1) (2008), Mol. Pharmacol., 73, 660-668.
[Reich 2007] Reich, O.; Singer, C.; Hudelist, G.; Regauer, S. Estrogen sulfotransferase expression in endometrial stromal sarcomas: an immunohistochemical study (2007), Pathol. Res. Pract., 203, 85-87.
[Yang 2013] Yang, X.; Xu, Y.; Guo, F.; Ning, Y.; Zhi, X.; Yin, L.; Li, X. Hydroxysteroid sulfotransferase SULT2B1b promotes hepatocellular carcinoma cells proliferation in vitro and in vivo (2013), PLoS ONE, 8, e60853.
[Ekuase 2014] Ekuase, E.J.; Lehmler, H.J.; Robertson, L.W.; Duffel, M.W. Binding interactions of hydroxylated polychlorinated biphenyls (OHPCBs) with human hydroxysteroid sulfotransferase hSULT2A1 (2014), Chem. Biol. Interact., 212, 56-64.
[Ekuase 2016] Ekuase, E.J.; van t Erve, T.J.; Rahaman, A.; Robertson, L.W.; Duffel, M.W.; Luthe, G. Mechanistic insights into the specificity of human cytosolic sulfotransferase 2A1 (hSULT2A1) for hydroxylated polychlorinated biphenyls through the use of fluoro-tagged probes (2016), Environ. Sci. Pollut. Res. Int., 23, 2119-2127.
[Rizner 2016a] Rizner, T.L. The important roles of steroid sulfatase and sulfotransferases in gynecological diseases (2016), Front. Pharmacol., 7, 30.
[Zhang 2016] Zhang, L.; Kurogi, K.; Liu, M.; Schnapp, A.; Williams, F.; Sakakibara, Y.; Suiko, M.; Liu, M. Sulfation of benzyl alcohol by the human cytosolic sulfotransferases (SULTs): A systematic analysis (2016), J. Appl. Toxicol., 36, 1090-1094.
[Bansal 2016] Bansal, S.; Lau, A.J. Human liver cytosolic sulfotransferase 2A1-dependent dehydroepiandrosterone sulfation assay by ultra-high performance liquid chromatography-tandem mass spectrometry (2016), J. Pharm. Biomed. Anal., 120, 261-269.
[Zhu 2019] Zhu, J.; Qi, R.; Liu, Y.; Zhao, L.; Han, W. Mechanistic insights into the effect of ligands on structural stability and selectivity of sulfotransferase 2A1 (SULT2A1) (2019), ACS Omega, 4, 22021-22034 .
[Sun 2020] Sun, Y.; Machalz, D.; Wolber, G.; Parr, M.; Bureik, M. Functional expression of all human sulfotransferases in fission yeast, assay development, and structural models for isoforms SULT4A1 and SULT6B1 (2020), Biomolecules, 10, 1-17 .
[Yip 2018] Yip, C.K.Y.; Bansal, S.; Wong, S.Y.; Lau, A.J. Identification of galeterone and abiraterone as inhibitors of dehydroepiandrosterone sulfonation catalyzed by human hepatic cytosol, SULT2A1, SULT2B1b, and SULT1E1 (2018), Drug Metab. Dispos., 46, 470-482 .
[Parker 2018] Parker, V.S.; Squirewell, E.J.; Lehmler, H.J.; Robertson, L.W.; Duffel, M.W. Hydroxylated and sulfated metabolites of commonly occurring airborne polychlorinated biphenyls inhibit human steroid sulfotransferases SULT1E1 and SULT2A1 (2018), Environ. Toxicol. Pharmacol., 58, 196-201 .
[Rizner 2016b] Rizner, T.L. The important roles of steroid sulfatase and sulfotransferases in gynecological diseases (2016), Front. Pharmacol., 7, 30 .
[Feng 2017] Feng, L.; Yuen, Y.L.; Xu, J.; Liu, X.; Chan, M.Y.; Wang, K.; Fong, W.P.; Cheung, W.T.; Lee, S.S. Identification and characterization of a novel PPARalpha-regulated and 7alpha-hydroxyl bile acid-preferring cytosolic sulfotransferase mL-STL (Sult2a8) (2017), J. Lipid Res., 58, 1114-1131 .
[Bansal 2019] Bansal, S.; Lau, A.J. Inhibition of human sulfotransferase 2A1-catalyzed sulfonation of lithocholic acid, glycolithocholic acid, and taurolithocholic acid by selective estrogen receptor modulators and various analogs and metabolites (2019), J. Pharmacol. Exp. Ther., 369, 389-405 .
[Vickman 2019] Vickman, R.E.; Yang, J.; Lanman, N.A.; Cresswell, G.M.; Zheng, F.; Zhang, C.; Doerge, R.W.; Crist, S.A.; Mesecar, A.D.; Hu, C.D.; Ratliff, T.L. Cholesterol sulfotransferase SULT2B1b modulates sensitivity to death receptor ligand TNFalpha in castration-resistant prostate cancer (2019), Mol. Cancer Res., 17, 1253-1263 .
[Bi 2018] Bi, Y.; Shi, X.; Zhu, J.; Guan, X.; Garbacz, W.G.; Huang, Y.; Gao, L.; Yan, J.; Xu, M.; Ren, S.; Ren, S.; Liu, Y.; Ma, X.; Li, S.; Xie, W. Regulation of cholesterol sulfotransferase SULT2B1b by hepatocyte nuclear factor 4alpha constitutes a negative feedback control of hepatic gluconeogenesis (2018), Mol. Cell. Biol., 38, e00654-17 .